Regulon: STE12B regulon
Species: Candida glabrata CBS138
Database: YEASTRACT+
Systematic name: CAGL0H02145g
Targets: 1 genes: 0 with DNA binding evidence, 1 with expression evidence, 0 with both
Sign: positive means that the factor raises the gene's expression

Northern blot - wt vs TF mutant (indirect evidence; PMID 14622417). Strain CBS138. Condition: Control. Genes negatively regulated (1):
PIR4
